IGF-1R/AKT pathway determines cell fate in response to p53
The IGF-1R/AKT pathway determines cell fate in response to p53. Lei Duan, et al. Transl Cancer Res. 2016 Dec;5(6):664-675. PMC5617345, Fig 3

The IGF-1R/AKT/mTORC1 pathway can be activated in response to DNA damaging stress. The IGF-1R/AKT/mTORC1 pathway was less activated in cells where p53 was depleted by shRNA, indicating p53 can contribute to IGF-1R/AKT/mTORC1 activation. One way in which this might occur is through p53-dependent induction of IGFBP-3, which can both inhibit and potentiate IGF1 signaling. AKT activated in response to DNA damage can stabilize p53 by phosphorylating GSK3b and inhibiting p53 degradation mediated by the MDM2 and GSK3b. mTORC1 can promote p53 protein synthesis.

Text mining of the figure suggests these Homo sapiens genes: IGF1, IGFBP3, IGF1R, MDM2, GSK3B
